Automatic matches of the figure's words to Homo sapiens gene names (unchecked): CX3CL1, CX3CR1, LANCL2, FBXO7, HP, TRAF2, KLF4, CSF1R, NCOR2, IFNG, FOXP1, IL10, MREG

Caption: Systems Biologt Markup Language (SBML)-compliant network diagram displaying the three main pathways, CSF1R, CX3CR1, and IL-10R, controlling cytokine production and macrophage phenotype commitment. While interconnected, the three signaling receptors have dominant effects on arms within the network. The CSF1R/M-CSF pathway integrates DAP12 and NFAT activity and is closely associated with the inflammatory Traf/NF-kB pathway as well. The IL-10R pathway is modified by calcium signaling and the transcriptional activities of FOXP1 and NCOR2. The CX3CR1 pathway combines cAMP/PKA pathways with modification to Akt and inflammatory signaling.
Paper: Modeling the Role of Lanthionine Synthetase C-Like 2 (LANCL2) in the Modulation of Immune Responses to Helicobacter pylori Infection. Andrew Leber, et al. PLoS One. 2016;11(12):e0167440. PMC5147901, Fig 3
Pathway figure: Modeling the Role of Lanthionine Synthetase C-Like 2 (LANCL2) in the Modulation of Immune Responses to Helicobacter pylori Infection
